Poll (MGI:MGI:1889000)
GO-CAM causal activity model. Organism: Mus musculus.

Annotated activities:
- Poll has DNA-directed DNA polymerase activity [PMID 15177179]
- Poll acts causally upstream of or within base-excision repair, gap-filling [PMID 15177179]